Left side:
- a 1,2-diacyl-3-O-(beta-D-galactosyl)-sn-glycerol [1,2-diacyl-3-β-D-galactosyl-sn-glycerol]: CHEBI:17615; formula C11H16O10R2, charge 0; SMILES [1*]C(=O)OC[C@H](CO[C@@H]1O[C@H](CO)[C@H](O)[C@H](O)[C@H]1O)OC([2*])=O
- UDP-alpha-D-galactose [UDP-α-D-galactose(2−)]: CHEBI:66914; formula C15H22N2O17P2, charge -2; SMILES O=c1ccn([C@@H]2O[C@H](COP(=O)([O-])OP(=O)([O-])O[C@H]3O[C@H](CO)[C@H](O)[C@H](O)[C@H]3O)[C@@H](O)[C@H]2O)c(=O)[nH]1
Right side:
- a 1,2-diacyl-3-O-[beta-D-galactosyl-(1->6)-beta-D-galactosyl]-sn-glycerol [3-[β-D-galactosyl-(1→6)-β-D-galactosyl]-1,2-diacyl-sn-glycerol]: CHEBI:87082; formula C17H26O15R2, charge 0; SMILES *C(=O)OC[C@H](CO[C@@H]1O[C@H](CO[C@@H]2O[C@H](CO)[C@H](O)[C@H](O)[C@H]2O)[C@H](O)[C@H](O)[C@H]1O)OC(*)=O
- UDP [UDP(3−)]: CHEBI:58223; formula C9H11N2O12P2, charge -3; SMILES O=c1ccn([C@@H]2O[C@H](COP(=O)([O-])OP(=O)([O-])[O-])[C@@H](O)[C@H]2O)c(=O)[nH]1
- H(+) [hydron]: CHEBI:15378; formula H, charge 1; SMILES [H+]
Reaction SMILES (left to right): [1*]C(=O)OC[C@H](CO[C@@H]1O[C@H](CO)[C@H](O)[C@H](O)[C@H]1O)OC([2*])=O.O=C1C=CN([C@@H]2O[C@H](COP(=O)([O-])OP(=O)([O-])O[C@H]3O[C@H](CO)[C@H](O)[C@H](O)[C@H]3O)[C@@H](O)[C@H]2O)C(=O)N1>>*C(=O)OC[C@H](CO[C@@H]1O[C@H](CO[C@@H]2O[C@H](CO)[C@H](O)[C@H](O)[C@H]2O)[C@H](O)[C@H](O)[C@H]1O)OC(*)=O.O=C1C=CN([C@@H]2O[C@H](COP(=O)([O-])OP(=O)([O-])[O-])[C@@H](O)[C@H]2O)C(=O)N1.[H+]
Status: approved, chemically balanced.

Enzymes curated in Swiss-Prot (2 proteins, 2 organisms):
- Mycoplasmoides genitalium (strain ATCC 33530 / DSM 19775 / NCTC 10195 / G37) (Mycoplasma genitalium): MG335.2, Processive diacylglycerol beta-glycosyltransferase (Q9ZB73; experimental; PMID:21835921)
- Mycoplasmoides pneumoniae (strain ATCC 29342 / M129 / Subtype 1) (Mycoplasma pneumoniae): MPN_483, Processive diacylglycerol beta-glycosyltransferase (P75302; experimental; PMID:17697098)

Literature: PMID:17697098, PMID:21835921

These participants make up RHEA:53748: a 1,2-diacyl-3-O-(beta-D-galactosyl)-sn-glycerol + UDP-alpha-D-galactose = a 1,2-diacyl-3-O-[beta-D-galactosyl-(1->6)-beta-D-galactosyl]-sn-glycerol + UDP + H(+)
